Organism: Escherichia coli str. K-12 substr. MG1655
Source: Abasy Atlas
Method: natural decomposition of the regulatory network into locally independent modules

Genes:
- tdcA: TdcA DNA-binding transcriptional activator
- tdcB: TdcB
- tdcC: serine / threonine:H+ symporter TdcC
- tdcD: propionate kinase
- tdcE: 2-ketobutyrate formate-lyase/pyruvate formate-lyase 4, inactive
- tdcF: predicted enamine/imine deaminase
- tdcG: L-serine deaminase III
- tdcR: TdcR DNA-binding transcriptional activator

Regulatory module: Module M12: threonine metabolic process
Enriched processes: threonine metabolic process (GO:0006566, q = 4.0e-02); threonine catabolic process (GO:0006567, q = 5.4e-06); L-threonine catabolic process to propionate (GO:0070689, q = 8.4e-13)
